Cell type: MPP4
Species: Mus musculus
Database: MetaMarkers
Tissue: bone marrow

Top markers by recurrence across datasets (200):
Cd34 Ptprcap Macroh2a1 Sox4 Tmsb10 Emb Satb1 Dntt Irf8 Tmem176b Egfl7 Tsc22d1 Ramp1 Cd93 Cnn3 Hmgn1 Cd27 Tspan13 Tcf4 Bcl2 Ptp4a3 Psmb8 Cdk4 BC035044 H2-DMa
Stmn1 Fkbp1a Sting1 Il12a Crip1 Gpr171 Selplg Fth1 Marcksl1 Psap Zfp706 Lcp1 Arid1a Lsp1 Rasa4 Paics Phgdh Bex6 Ttyh3 Mndal Zfp422 Hnrnpa1 Tap2 Idh2 Zfp36l2
Lsm3 Pou2f2 Gm2a Elf1 Impdh2 Ifitm1 Atp2b4 Bmyc Prdx2 Foxp1 Serinc3 Hspe1 Mgat1 Lat2 Hspbp1 Tia1 Apobec3 Cd53 Hes6 Ifi203 Ifnar2 Sell Lgals1 Ikzf1 Rnf220
Tmem229b Eef1b2 Eef1g Fam117a Hoxa9 Pim1 Cox7a2l Coxfa4 Eif4b Gcnt2 Atp13a2 Septin6 Rpl6 Znrf1 Parp1 Bzw2 Tpm4 Myc Ypel3 Pnrc1 Tmem176a Chd3 Nsa2 Bst2 Eef2
Nrgn Srrm2 Ctss Ptov1 Pecam1 Gltp Igfbp4 H2-K1 Rbm3 Ankrd10 Pan3 Sh2d5 Bcl11a H13 Parvg Tceal9 Npm1 Ppdpf Plac8 Nono Apex1 Mif Nucleolin Hint1 Plxnb2
Nfkb1 Dipk1b Prdx1 Pafah1b3 Trim28 Mta3 Npc2 Nrm Rpl14 Cxxc5 Cnot6l Hspa9 Rtn4 Naca Eif3f Cnbp Atp5mc2 Zmiz1 Nme4 Coro1a Dap Atp5f1c Ptpn18 S100a10 Rcc2
Snu13 Paip2 Sesn1 Arhgap17 Ivns1abp Sod1 Ccnd1 Ankrd13a Snrnp70 Hhex Cct2 Myl10 Rpl22 Nap1l1 Nop53 Rpl7a Anxa6 Lmo2 Cox6a2 Sfpq Erg Eif3h Septin1 Med13l Bex3
Fcho1 Nme2 Bcl7c Rps26 Cmtm7 Mcm7 Coro7 Psme1 Calcrl Cdca7l Hspa8 Shisa5 Rnh1 Laptm4a Eid1 Selenow Samsn1 Il17ra Rps28 Rpl36 Slc44a2 Uqcrh Ctr9 Tap1 Ucp2
